Drug: Devazepide (USAN/INN)
KEGG drug D02693
Also called: L 364718

Properties:
* Formula: C25H20N4O2
* Exact mass: 408.1586
* Mol weight: 408.45

Efficacy:
* Prokinetic, Cholecystokinin receptor antagonist

Targets:
* CCKAR

Pathways of the targets:
* Neuroactive ligand-receptor interaction (hsa04080)
* Insulin secretion (hsa04911)
* Pancreatic secretion (hsa04972)

Classification:
* Target-based classification of drugs > G Protein-coupled receptors > Rhodopsin family > Cholecystokinin > CCKAR

Comment:
* Same as: C11710

Cross-references:
* CAS: 103420-77-5
* PubChem: 17396861
* ChEBI: 4460
* PDB-CCD: 1OZ[PDBj]
* LigandBox: D02693
* J-GLOBAL: J273.248C
